Caption: Base-analog sensitivity of Escherichia coli deficient in Moco biosynthesis, previously described Moco-dependent pathways for HAP detoxification, and structure of Moco. (A) The chemical structure of HAP and the results of a spot test when HAP (10 μg) was placed in the center of a plate seeded with either the wild-type (wt) strain (NR10836) or its Moco-deficient (ΔmoaE) derivative (NR16523) using a multiprong replicator device (see Experimental Procedures). (B) Genetic pathways for Moco-dependent base-analog detoxification. The diagram, adapted from Kozmin et al. () and Kozmin et al. (), shows some of the synthesis steps of Moco, as well as its use in MPT form, for the YcbX- and YiiM-dependent pathways. The latter two perform in conjunction with flavin reductases CysJ (Kozmin et al. ) and Fre (S. G. Kozmin, E. I. Stepchenkova, J. Wang, and R. M. Schaaper, unpublished data) the detoxification (reduction) of 6-N-hydroxylaminopurine (HAP), 2-amino-HAP (AHAP), N4-hydroxycytidine (HC), and hydroxylamine (NH2OH). The bisC pathway, mediated by biotin sulfoxide reductase, is a minor pathway dependent on the MGD form of Moco, which is only detectable in a ycbX yiiM background. The diagram also indicates the differential specificity of the three pathways for the indicated substrates. See text and Discussion for more details. (C) The structure of the Molybdenum cofactor. Shown is a simple Mo-MPT form that may be present in YcbX and YiiM (Kozmin et al. ). The Mo atom is coordinated through the dithiolene sulfurs connecting it to the ring system. Different forms of Moco have been described with additional sulfur ligand coordination at the Mo center, as well as nucleotide modifications, like the MGD or MCD dinucleotide form (Schwarz et al. ; Iobbi-Nivol and Leimkühler ).
Paper: TusA (YhhP) and IscS are required for molybdenum cofactor-dependent base-analog detoxification. Stanislav G Kozmin, et al. Microbiologyopen. 2013 Oct;2(5):743-755. PMC3831636, F1
Pathway figure: Base-analog sensitivity of Escherichia coli deficient in Moco biosynthesis, previously described Moco-dependent pathways for HAP detoxification, and structure of Moco
